MNXR130587: 21-hydroxysteroid dehydrogenase (NADP(+))

Reaction: 21-Dehydro-11-deoxycorticosterone + NADPH = NADP(+) + 21-hydroxyprogesterone
Not balanced or not checked.
Compounds:
- 21-Dehydro-11-deoxycorticosterone (MNXM164168; sabiorkM:26668)
- NADPH (MNXM738702; chebi:57783), C21H26N7O17P3, charge -4, SMILES NC(=O)C1=CN([C@@H]2O[C@H](COP(=O)([O-])OP(=O)([O-])OC[C@H]3O[C@@H](N4C=NC5=C4N=CN=C5N)[C@H](OP(=O)([O-])[O-])[C@@H]3O)[C@@H](O)[C@H]2O)C=CC1
- NADP(+) (MNXM5; chebi:58349), C21H25N7O17P3, charge -3, SMILES NC(=O)C1=CC=C[N+]([C@@H]2O[C@H](COP(=O)([O-])OP(=O)([O-])OC[C@H]3O[C@@H](N4C=NC5=C4N=CN=C5N)[C@H](OP(=O)([O-])[O-])[C@@H]3O)[C@@H](O)[C@H]2O)=C1
- 21-hydroxyprogesterone (MNXM730534; chebi:16973), C21H30O3, charge 0, SMILES C[C@]12CC[C@H]3[C@@H](CCC4=CC(=O)CC[C@@]43C)[C@@H]1CC[C@@H]2C(=O)CO
EC numbers: 1.1.1.151 (21-hydroxysteroid dehydrogenase (NADP(+)))

The same reaction in each source database:
- SABIO-RK 11546: H+ + NADPH + 21-Dehydro-11-deoxycorticosterone = NADP+ + 11-Deoxycorticosterone
